Ortholog: lactose/raffinose/galactose permease
KEGG ortholog K16209
Symbol: lacS, galP, rafP

Functional classification:
- KEGG Orthology (KO) > Brite Hierarchies > Protein families: signaling and cellular processes > Transporters
- Transporters > Other transporters > Electrochemical potential-driven transporters

Cross-references:
- COG: COG2211
- TC: 2.A.2.2

References:
- Djordjevic GM et al. Genes involved in control of galactose uptake in Lactobacillus brevis and reconstitution of the regulatory system in Bacillus subtilis. J Bacteriol 183:3224-36 (2001) PMID:11325952
- Andersen JM et al. Transcriptional and functional analysis of galactooligosaccharide uptake by lacS in Lactobacillus acidophilus. Proc Natl Acad Sci U S A 108:17785-90 (2011) PMID:22006318
